FabT regulon
Lactobacillus salivarius subsp. salivarius UCC118, RegPrecise 3

Biological process: Fatty acid biosynthesis
Effector: Long-chain acyl-ACP
Regulator family: MarR
Regulator locus tag: LSL_0450
Regulog: FabT - Lactobacillaceae
Regulator type: Transcription factor
Regulation mode: repressor
Size: 12 genes in 1 operons
Method: comparative genomics reconstruction; positions are relative to the first gene's start codon

Regulated operons:
- fabT-fabH-acpP-fabD-fabG-fabF-accB-fabZ-accC-accD-accA-fabI. Site: ATTTTGATAATCAAATT at -49 (score 6.3). Genes: fabT (LSL_0450): Fatty acid biosynthesis transcriptional regulator FabT, MarR family; fabH (LSL_0451): 3-oxoacyl-[acyl-carrier-protein] synthase, KASIII (EC 2.3.1.41); acpP (LSL_0452): Acyl carrier protein; fabD (LSL_0453): Malonyl CoA-acyl carrier protein transacylase (EC 2.3.1.39); fabG (LSL_0454): 3-oxoacyl-[acyl-carrier protein] reductase (EC 1.1.1.100); fabF (LSL_0455): 3-oxoacyl-(acyl-carrier-protein) synthase; accB (LSL_0456): Biotin carboxyl carrier protein of acetyl-CoA carboxylase (EC 6.4.1.2); fabZ (LSL_0457): (3R)-hydroxymyristoyl-[acyl carrier protein] dehydratase (EC 4.2.1.-); accC (LSL_0458): Biotin carboxylase of acetyl-CoA carboxylase (EC 6.3.4.14); accD (LSL_0459): Acetyl-coenzyme A carboxyl transferase beta chain (EC 6.4.1.2); accA (LSL_0460): Acetyl-coenzyme A carboxyl transferase alpha chain (EC 6.4.1.2); fabI (LSL_0461): Enoyl-[acyl-carrier-protein] reductase [NADH] (EC 1.3.1.9).
